Participants:
- 12-hydroperoxy-(10E,14Z,17Z)-eicosatrienoate [12-HPETrE(1−)]: CHEBI:194415; formula C20H33O4, charge -1; SMILES CC/C=C\C/C=C\CC(/C=C/CCCCCCCCC(=O)[O-])OO
- 14,15-epoxy-12-hydroxy-(10E,17Z)-eicosadienoate [14(15)-epoxy-12-hydroxy-(10E,17Z)-icosadienoate(1−)]: CHEBI:194411; formula C20H33O4, charge -1; SMILES CC/C=C\CC1OC1CC(O)/C=C/CCCCCCCCC(=O)[O-]
Reaction SMILES (left to right): CC/C=C\C/C=C\CC(/C=C/CCCCCCCCC(=O)[O-])OO>>CC/C=C\CC1OC1CC(O)/C=C/CCCCCCCCC(=O)[O-]
Status: approved, chemically balanced.

Enzymes curated in Swiss-Prot (1 proteins, 1 organisms):
- Pyricularia oryzae (strain 70-15 / ATCC MYA-4617 / FGSC 8958) (Rice blast fungus) (Magnaporthe oryzae): MGG_10859, Bifunctional dioxygenase (DOX)-epoxy alcohol synthase (EAS) (G4N2X9; physiological direction left-to-right; experimental; PMID:25121983)

Literature: PMID:25121983

These participants make up RHEA:75671: 12-hydroperoxy-(10E,14Z,17Z)-eicosatrienoate = 14,15-epoxy-12-hydroxy-(10E,17Z)-eicosadienoate
